Increased LMNA Mutation
Key event 2278, AOP-Wiki

Level of organisation: Molecular
Downstream events: Structural changes in lamin A/C
Taxa (evidence): human and other cells in culture (high)
Life stages: Conception to < Fetal (moderate)
Sex: Mixed (moderate)

Part of:
- Increased LMNA gene mutation leading to heart failure (AOP 550, as molecular initiating event)

How it works:
The location and biological environment of the chemical-induced LMNA mutation involve:
- The nucleus and nuclear lamina as the primary sites of mutation and functional disruption.
- Cardiac muscle tissue and cardiomyocytes as the target tissue most affected by this event due to their mechanical stress demands.
- Oxidative and repair-deficient environments that predispose these cells to genotoxic damage.
Understanding the specific biological context of this MIE is crucial for interpreting the downstream effects and potential interventions in the AOP.
-
Nucleus:
- The LMNA gene is located on chromosome 1q22 in humans and is transcribed within the nucleus of eukaryotic cells.
- DNA damage caused by chemical stressors, such as single- and double-strand breaks, base modifications, and DNA adducts, occurs in the nuclear genome where the LMNA gene resides.
- Lamin A/C proteins, encoded by LMNA, are critical for nuclear envelope integrity and are located in the nuclear lamina, a dense fibrillar network beneath the inner nuclear membrane.
-
Cytoplasm:
- Lamin A/C is synthesized in the cytoplasm before being transported into the nucleus. Certain chemical-induced post-translational modifications (e.g., farnesylation) during synthesis can alter protein folding and stability, indirectly affecting nuclear integrity.
2. Tissue-Level Location
-
Cardiac Muscle Tissue:
- The cardiomyocytes of the heart are the primary tissue of interest in this AOP, as LMNA mutations disrupt the nuclear envelope in these cells, impairing mechanical stability and signal transduction.
- The heart’s high mechanical stress environment makes cardiomyocytes particularly susceptible to nuclear envelope instability resulting from LMNA dysfunction.
-
Other Laminopathies-Related Tissues:
- LMNA mutations can also impact tissues with high nuclear-cytoskeletal demands, including:
- Skeletal muscle (myopathies)
- Adipose tissue (lipodystrophies)
- Peripheral neurons (neuropathies)
3. Subcellular Environment
-
Nuclear Lamina:
- The nuclear lamina is where lamin A/C integrates with other proteins (e.g., emerin, nesprins, and SUN-domain proteins) to maintain nuclear shape and connect the nucleus to the cytoskeleton.
- LMNA mutations disrupt these interactions, leading to nuclear fragility, chromatin misorganization, and impaired mechanotransduction.
-
Chromatin:
- Lamin A/C binds to heterochromatin regions, anchoring chromatin to the nuclear periphery and regulating gene expression. Chemical-induced mutations disrupt these interactions, causing widespread transcriptional dysregulation.
4. Biological Conditions Influencing the Event
-
Oxidative Environment:
- Cells exposed to high levels of reactive oxygen species (ROS) or reactive nitrogen species (RNS), such as during inflammation or oxidative stress, are more prone to DNA damage at the LMNA locus.
- Cardiac myocytes, with their high metabolic activity and oxygen demand, are especially vulnerable to oxidative stress.
-
DNA Repair Deficiency:
- Tissues with lower DNA repair capacity or conditions that impair DNA repair pathways (e.g., mutations in repair enzymes) are more susceptible to LMNA mutations.
-
Mechanical Stress:
- High levels of mechanical stress in cardiac and skeletal muscle cells exacerbate the effects of nuclear envelope instability, amplifying the consequences of LMNA mutations.

How it is measured or detected:
The detection of chemical-induced LMNA mutations involves a combination of molecular level techniques:
Direct mutation detection (e.g., NGS, PCR).
DNA damage assays (e.g., Comet assay, γ-H2AX).
Functional and structural assessments (e.g., microscopy, ChIP, RNA-Seq).
Comet Assay (Single-Cell Gel Electrophoresis):
Measures DNA strand breaks in individual cells exposed to chemicals. Damage to the LMNA locus can be inferred through additional locus-specific analysis.
γ-H2AX Foci Formation:
Phosphorylation of histone H2AX at sites of DNA double-strand breaks is a marker for DNA damage.
Immunofluorescence microscopy or flow cytometry can quantify γ-H2AX levels.
DNA Adduct Detection:
Mass Spectrometry (MS):
Identifies and quantifies chemical adducts bound to DNA, including those at the LMNA locus.
Antibody-Based Assays:
ELISA or immunoblotting with antibodies specific to common DNA adducts (e.g., 8-oxo-dG).
Nuclear Morphology Assessment:
Immunofluorescence Microscopy:
Antibodies against lamin A/C are used to visualize nuclear shape abnormalities (e.g., blebbing, lobulation) caused by LMNA mutations.
Live-Cell Imaging:
Tracks real-time changes in nuclear envelope integrity in response to chemical exposure.
Reporter Assays:
Cell lines engineered with LMNA reporters (e.g., fluorescent markers) to detect mutations or disruptions in nuclear envelope stability.

Taxonomic applicability:
Species: Humans and mammalian models (e.g., rodents).
Life Stages: Primarily adults, with some relevance to early-life exposures.
Sex: Applicable to both sexes with potential modulatory effects.
Cellular Context: Cardiomyocytes are the iPS cell based Organo type of interest.
Chemical Stressors: Genotoxic agents, ROS generators, and DNA repair inhibitors.
Exposure Routes: Systemic and environmental exposures.